L-Arginino-succinic acid = L-Arginine + Fumaric acid ( Alanine,Aspartic acid and Asparagine metabolism )

Organism: Homo sapiens
Source: INOH (Pathway Commons 12) MI0020222

Steps:

Step 1. Lyase process
L-Arginino-succinic acid <=> L-Arginine + Fumaric acid
Compartment: cell
Catalyst: ASL
Where:
  L-Arginino-succinic acid = (N(omega)-L-arginino)succinic acid

Participating genes (1): ASL